SOL2 (SGD:S000000718)
Organism: Saccharomyces cerevisiae S288C
Type: Gene Ontology causal activity model

Annotated activities:
- SOL2 has no recorded molecular function [GO_REF:0000015]
- SOL2 acts in tRNA export from nucleus [PMID 15454531]
Other statements:
- SOL2 (located in cytoplasm) [PMID 14562095]
- SOL2 (located in cytosol) [PMID 15454531]